suv39h1b (ZFIN:ZDB-GENE-030131-5105)
Organism: Danio rerio
Type: Gene Ontology causal activity model

Annotated activities:
- suv39h1b acts causally upstream of or within hematopoietic progenitor cell differentiation [mutant phenotype: PMID 24240475]